Pathway figure: TOB1 was involved in regulation of tumor growth and metastasis via the PI3K/PTEN signaling pathway
Paper: Suppression of human lung cancer cell proliferation and metastasis in vitro by the transducer of ErbB-2.1 (TOB1). Yang Jiao, et al. Acta Pharmacol Sin. 2012 Feb;33(2):250-260. PMC4010328, F5
Possible Homo sapiens genes, matched automatically to the figure's text: EGF, TOB1, PTEN, CDH1, CCND1, CTNNB1

Caption: TOB1 was involved in regulation of tumor growth and metastasis via the PI3K/PTEN signaling pathway. The binding of EGF to the corresponding EGF receptors activates PI3K and downstream signaling pathways, including Akt and ERK/p38 MAPK, leading to the activation of NF-κB gene expression. Consequently, the expression of cyclin D1 and MMPs are increased, resulting in the promotion of lung cancer tumorigenesis and metastasis. Despite its activation of NF-κB, Akt can also inhibit β-catenin expression, which plays an important role in mediating cellular adhesion together with α- and γ-catenin/cadherin complexes. In the present study, TOB1 was identified as a negative regulator of EGFR expression, increasing the expression of PTEN, which functions as the central negative regulator of the PI3K/AKT pathway in controlling tumorigenesis and metastasis. The protein–protein interaction between TOB1 and PTEN was detected for the first time in cultured lung cancer cells; hence, TOB1 may be a regulator of PTEN activity.
